Kulyashov2020 - Genome-Scale Metabolic Model for Geobacillus icigianus (BioModels BIOMD0000001091): Lipopolysaccharide biosynthesis
Organism: Geobacillus icigianus
1 reaction and 2 genes.
The model assigns no subsystems; reactions are grouped by the KEGG pathway of their KEGG reaction, so a group may be only a fragment of its pathway.

1. CTP:3-deoxy-D-manno-octulosonate cytidylyltransferase, EC 2.7.7.38
   CTP + KDO => CMP-KDO + H+ + PPi  (cytosol)
   Genes: KFX31150.1 and EP10_17135

Genes: KFX31150.1, EP10_17135